Category: YEATS domain containing
Organism: Homo sapiens
Source: HGNC, mainclass

Members (4):
1. MLLT1, MLLT3, YEATS2, YEATS4